AUTS2 (activator of transcription and developmental regulator AUTS2)
Homo sapiens, CollecTRI2

Regulator class: candidate transcription cofactor
Content: signed links from curated resources and from text mining of abstracts (ExTRI2); counts in brackets are statements of an increase or a decrease

Activated targets (6):
- CACNA1A (calcium voltage-gated channel subunit alpha1 A): ExTRI2; PMID 33305180
- MSX1 (msh homeobox 1): ExTRI2 (2 up, 0 down); PMID 28977998, 27322685, 31143370
- NKX2-2 (NK2 homeobox 2): ExTRI2; PMID 30680064
- NKX6-3 (NK6 homeobox 3): ExTRI2; PMID 30308041
- SIRT1 (sirtuin 1): ExTRI2; PMID 36525998
- ST3GAL5 (ST3 beta-galactoside alpha-2,3-sialyltransferase 5): ExTRI2; PMID 29282205

Repressed targets (1):
- FOS (Fos proto-oncogene, AP-1 transcription factor subunit): ExTRI2; PMID 32498016

Targets with no sign in the literature, given a positive sign by the database's default rules (4):
- PRC1 (protein regulator of cytokinesis 1): ExTRI2; PMID 29445462
- ATP2B2 (ATPase plasma membrane Ca2+ transporting 2): ExTRI2; PMID 25180570
- CALN1 (calneuron 1): ExTRI2; PMID 28577753
- NRXN1 (neurexin 1): ExTRI2; PMID 25180570
